Reaction: 5-Iodo-2-methoxyorsellinate-[acp] <=> 3-Hydroxy-5-iodo-2-methoxyorsellinate-[acp]
KEGG reaction R11415

Equation:
5-Iodo-2-methoxyorsellinate-[acp] <=> 3-Hydroxy-5-iodo-2-methoxyorsellinate-[acp]

Compounds:
- 5-Iodo-2-methoxyorsellinate-[acp] (C21345, C9H8IO3SR)
- 3-Hydroxy-5-iodo-2-methoxyorsellinate-[acp] (C21346, C9H8IO4SR)

Substrate-product pairs:
- 5-Iodo-2-methoxyorsellinate-[acp] / 3-Hydroxy-5-iodo-2-methoxyorsellinate-[acp] (RC00236)

Pathways:
- Biosynthesis of enediyne antibiotics (map01059)
- Metabolic pathways (map01100)
- Biosynthesis of secondary metabolites (map01110)

Modules:
- Calicheamicin biosynthesis, calicheamicinone => calicheamicin (M00833)
- Calicheamicin orsellinate moiety biosynthesis, malonyl-CoA => orsellinate-ACP => 5-iodo-2,3-dimethoxyorsellinate-ACP (M00834)

Enzymes:
- (EC 1.14.-.-)

Orthologs:
- orsellenic acid P450 oxidase (calO2, K21257)

Comment:
- P450 hydroxylase
- incomplete reaction
